Dioscin relieves endotoxemia induced acute neuro-inflammation and protect neurogenesis via improving 5-HT metabolism
Dioscin relieves endotoxemia induced acute neuro-inflammation and protect neurogenesis via improving 5-HT metabolism. Rui Yang, et al. Sci Rep. 2017;7:40035. PMC5216397, F9

The green arrow represents, in comparison with control group, metabolites decreased in LPS treated group. The red arrow represents, in comparison control group, metabolites increased in LPS treated group. The green circle represents, in comparison with LPS treated group, dioscin treatment did not rectify the change of metabolites. The red circle represents, in comparison with LPS treated group, dioscin treatment can effectively rectify the change the tendency of metabolites.

Text mining of the figure suggests these Homo sapiens genes: PC, NT5C2, WDTC1, MFAP1
